Pentylenetetrazole (part 2 of 3)
Drosophila melanogaster, Comparative Toxicogenomics Database, MeSH D010433

- [Gabapentin co-treated with Pentylenetetrazole] affects the expression of ETS97D mRNA (PMID 21503142)
- [Pentylenetetrazole co-treated with Vigabatrin] affects the expression of EXO84 mRNA (PMID 21503142)
- [Pentylenetetrazole co-treated with Vigabatrin] affects the expression of FAK mRNA (PMID 21503142)
- [Pentylenetetrazole co-treated with Vigabatrin] affects the expression of FAL mRNA (PMID 21503142)
- [Pentylenetetrazole co-treated with Vigabatrin] affects the expression of FAS1 mRNA (PMID 21503142)
- [Gabapentin co-treated with Pentylenetetrazole] affects the expression of FAS2 mRNA (PMID 21503142)
- [Pentylenetetrazole co-treated with Vigabatrin] affects the expression of FAS2 mRNA (PMID 21503142)
- [Valproic Acid co-treated with Pentylenetetrazole] affects the expression of FAS2 mRNA (PMID 21503142)
- [Gabapentin co-treated with Pentylenetetrazole] affects the expression of FAU mRNA (PMID 21503142)
- [Pentylenetetrazole co-treated with Vigabatrin] affects the expression of FBP mRNA (PMID 21503142)
- [Valproic Acid co-treated with Pentylenetetrazole] affects the expression of FBP mRNA (PMID 21503142)
- [Pentylenetetrazole co-treated with Vigabatrin] affects the expression of FEO mRNA (PMID 21503142)
- [Gabapentin co-treated with Pentylenetetrazole] affects the expression of FER1HCH mRNA (PMID 21503142)
- [Pentylenetetrazole co-treated with Vigabatrin] affects the expression of FER1HCH mRNA (PMID 21503142)
- [Valproic Acid co-treated with Pentylenetetrazole] affects the expression of FER1HCH mRNA (PMID 21503142)
- [Pentylenetetrazole co-treated with Vigabatrin] affects the expression of FIM mRNA (PMID 21503142)
- [Pentylenetetrazole co-treated with Vigabatrin] affects the expression of FKBP12 mRNA (PMID 21503142)
- [Pentylenetetrazole co-treated with Vigabatrin] affects the expression of FKBP59 mRNA (PMID 21503142)
- [Pentylenetetrazole co-treated with Vigabatrin] affects the expression of GAD1 mRNA (PMID 21503142)
- [Pentylenetetrazole co-treated with Vigabatrin] affects the expression of GAL mRNA (PMID 21503142)
- [Pentylenetetrazole co-treated with Vigabatrin] affects the expression of GALE mRNA (PMID 21503142)
- [Pentylenetetrazole co-treated with Vigabatrin] affects the expression of GAPDH1 mRNA (PMID 21503142)
- [Gabapentin co-treated with Pentylenetetrazole] affects the expression of GAPDH2 mRNA (PMID 21503142)
- [Pentylenetetrazole co-treated with Vigabatrin] affects the expression of GAPDH2 mRNA (PMID 21503142)
- [Pentylenetetrazole co-treated with Vigabatrin] affects the expression of GCLM mRNA (PMID 21503142)
- [Gabapentin co-treated with Pentylenetetrazole] affects the expression of GDI mRNA (PMID 21503142)
- [Pentylenetetrazole co-treated with Vigabatrin] affects the expression of GEL mRNA (PMID 21503142)
- [Gabapentin co-treated with Pentylenetetrazole] affects the expression of GFAT2 mRNA (PMID 21503142)
- [Pentylenetetrazole co-treated with Vigabatrin] affects the expression of GFAT2 mRNA (PMID 21503142)
- [Gabapentin co-treated with Pentylenetetrazole] affects the expression of GFM2 mRNA (PMID 21503142)
- [Pentylenetetrazole co-treated with Vigabatrin] affects the expression of GFM2 mRNA (PMID 21503142)
- [Gabapentin co-treated with Pentylenetetrazole] affects the expression of GLOB1 mRNA (PMID 21503142)
- [Pentylenetetrazole co-treated with Vigabatrin] affects the expression of GLOB1 mRNA (PMID 21503142)
- [Pentylenetetrazole co-treated with Vigabatrin] affects the expression of GLT mRNA (PMID 21503142)
- [Gabapentin co-treated with Pentylenetetrazole] affects the expression of GLYP mRNA (PMID 21503142)
- [Pentylenetetrazole co-treated with Vigabatrin] affects the expression of GLYP mRNA (PMID 21503142)
- [Valproic Acid co-treated with Pentylenetetrazole] affects the expression of GLYP mRNA (PMID 21503142)
- [Pentylenetetrazole co-treated with Vigabatrin] affects the expression of GNBP1 mRNA (PMID 21503142)
- [Pentylenetetrazole co-treated with Vigabatrin] affects the expression of GNBP3 mRNA (PMID 21503142)
- [Pentylenetetrazole co-treated with Vigabatrin] affects the expression of GNU mRNA (PMID 21503142)
- [Gabapentin co-treated with Pentylenetetrazole] affects the expression of GOT1 mRNA (PMID 21503142)
- [Pentylenetetrazole co-treated with Vigabatrin] affects the expression of GOT1 mRNA (PMID 21503142)
- [Gabapentin co-treated with Pentylenetetrazole] affects the expression of GP150 mRNA (PMID 21503142)
- [Pentylenetetrazole co-treated with Vigabatrin] affects the expression of GP150 mRNA (PMID 21503142)
- [Gabapentin co-treated with Pentylenetetrazole] affects the expression of GPDH1 mRNA (PMID 21503142)
- [Pentylenetetrazole co-treated with Vigabatrin] affects the expression of GPDH1 mRNA (PMID 21503142)
- [Valproic Acid co-treated with Pentylenetetrazole] affects the expression of GPDH1 mRNA (PMID 21503142)
- [Pentylenetetrazole co-treated with Vigabatrin] affects the expression of GRAU mRNA (PMID 21503142)
- [Pentylenetetrazole co-treated with Vigabatrin] affects the expression of GS1 mRNA (PMID 21503142)
- [Pentylenetetrazole co-treated with Vigabatrin] affects the expression of GSTD1 mRNA (PMID 21503142)
- [Pentylenetetrazole co-treated with Vigabatrin] affects the expression of GSTD9 mRNA (PMID 21503142)
- [Pentylenetetrazole co-treated with Vigabatrin] affects the expression of GSTE6 mRNA (PMID 21503142)
- [Ethosuximide co-treated with Pentylenetetrazole] affects the expression of GSTE9 mRNA (PMID 21503142)
- [Gabapentin co-treated with Pentylenetetrazole] affects the expression of GSTE9 mRNA (PMID 21503142)
- [Pentylenetetrazole co-treated with Vigabatrin] affects the expression of GSTE9 mRNA (PMID 21503142)
- [Valproic Acid co-treated with Pentylenetetrazole] affects the expression of GSTE9 mRNA (PMID 21503142)
- [Pentylenetetrazole co-treated with Vigabatrin] affects the expression of GTPX mRNA (PMID 21503142)
- [Ethosuximide co-treated with Pentylenetetrazole] affects the expression of GXIVSPLA2 mRNA (PMID 21503142)
- [Gabapentin co-treated with Pentylenetetrazole] affects the expression of GXIVSPLA2 mRNA (PMID 21503142)
- [Pentylenetetrazole co-treated with Vigabatrin] affects the expression of GXIVSPLA2 mRNA (PMID 21503142)
- [Valproic Acid co-treated with Pentylenetetrazole] affects the expression of GXIVSPLA2 mRNA (PMID 21503142)
- [Pentylenetetrazole co-treated with Vigabatrin] affects the expression of HANG mRNA (PMID 21503142)
- [Pentylenetetrazole co-treated with Vigabatrin] affects the expression of HBS1 mRNA (PMID 21503142)
- [Pentylenetetrazole co-treated with Vigabatrin] affects the expression of HCF mRNA (PMID 21503142)
- [Gabapentin co-treated with Pentylenetetrazole] affects the expression of HEBE mRNA (PMID 21503142)
- [Pentylenetetrazole co-treated with Vigabatrin] affects the expression of HF mRNA (PMID 21503142)
- [Gabapentin co-treated with Pentylenetetrazole] affects the expression of HIW mRNA (PMID 21503142)
- [Pentylenetetrazole co-treated with Vigabatrin] affects the expression of HIW mRNA (PMID 21503142)
- [Gabapentin co-treated with Pentylenetetrazole] affects the expression of HN mRNA (PMID 21503142)
- [Pentylenetetrazole co-treated with Vigabatrin] affects the expression of HN mRNA (PMID 21503142)
- [Valproic Acid co-treated with Pentylenetetrazole] affects the expression of HN mRNA (PMID 21503142)
- [Pentylenetetrazole co-treated with Vigabatrin] affects the expression of HR78 mRNA (PMID 21503142)
- [Pentylenetetrazole co-treated with Vigabatrin] affects the expression of HR83 mRNA (PMID 21503142)
- [Pentylenetetrazole co-treated with Vigabatrin] affects the expression of HRB27C mRNA (PMID 21503142)
- [Pentylenetetrazole co-treated with Vigabatrin] affects the expression of HS2ST mRNA (PMID 21503142)
- [Gabapentin co-treated with Pentylenetetrazole] affects the expression of HSC70-4 mRNA (PMID 21503142)
- [Pentylenetetrazole co-treated with Vigabatrin] affects the expression of HSC70-4 mRNA (PMID 21503142)
- [Gabapentin co-treated with Pentylenetetrazole] affects the expression of HSC70-5 mRNA (PMID 21503142)
- [Pentylenetetrazole co-treated with Vigabatrin] affects the expression of HSC70-5 mRNA (PMID 21503142)
- [Gabapentin co-treated with Pentylenetetrazole] affects the expression of HSP60A mRNA (PMID 21503142)
- [Pentylenetetrazole co-treated with Vigabatrin] affects the expression of HSP60A mRNA (PMID 21503142)
- [Gabapentin co-treated with Pentylenetetrazole] affects the expression of HSP60C mRNA (PMID 21503142)
- [Pentylenetetrazole co-treated with Vigabatrin] affects the expression of HSP67BC mRNA (PMID 21503142)
- [Ethosuximide co-treated with Pentylenetetrazole] affects the expression of HSP83 mRNA (PMID 21503142)
- [Pentylenetetrazole co-treated with Vigabatrin] affects the expression of HSP83 mRNA (PMID 21503142)
- [Valproic Acid co-treated with Pentylenetetrazole] affects the expression of HSP83 mRNA (PMID 21503142)
- [Pentylenetetrazole co-treated with Vigabatrin] affects the expression of HYDR1 mRNA (PMID 21503142)
- [Gabapentin co-treated with Pentylenetetrazole] affects the expression of IDGF1 mRNA (PMID 21503142)
- [Pentylenetetrazole co-treated with Vigabatrin] affects the expression of IDGF1 mRNA (PMID 21503142)
- [Valproic Acid co-treated with Pentylenetetrazole] affects the expression of IDGF1 mRNA (PMID 21503142)
- [Gabapentin co-treated with Pentylenetetrazole] affects the expression of IDGF2 mRNA (PMID 21503142)
- [Pentylenetetrazole co-treated with Vigabatrin] affects the expression of IDGF2 mRNA (PMID 21503142)
- [Valproic Acid co-treated with Pentylenetetrazole] affects the expression of IDGF2 mRNA (PMID 21503142)
- [Pentylenetetrazole co-treated with Vigabatrin] affects the expression of IDH mRNA (PMID 21503142)
- [Pentylenetetrazole co-treated with Vigabatrin] affects the expression of IFC mRNA (PMID 21503142)
- [Pentylenetetrazole co-treated with Vigabatrin] affects the expression of IM4 mRNA (PMID 21503142)
- [Gabapentin co-treated with Pentylenetetrazole] affects the expression of INAC mRNA (PMID 21503142)
- [Pentylenetetrazole co-treated with Vigabatrin] affects the expression of INAC mRNA (PMID 21503142)
- [Gabapentin co-treated with Pentylenetetrazole] affects the expression of IP259 mRNA (PMID 21503142)
- [Pentylenetetrazole co-treated with Vigabatrin] affects the expression of IP259 mRNA (PMID 21503142)
- [Pentylenetetrazole co-treated with Vigabatrin] affects the expression of IPLA2-VIA mRNA (PMID 21503142)
- [Pentylenetetrazole co-treated with Vigabatrin] affects the expression of IRIS mRNA (PMID 21503142)
- [Valproic Acid co-treated with Pentylenetetrazole] affects the expression of IRIS mRNA (PMID 21503142)
- [Pentylenetetrazole co-treated with Vigabatrin] affects the expression of IRP-1B mRNA (PMID 21503142)
- [Pentylenetetrazole co-treated with Vigabatrin] affects the expression of JANB mRNA (PMID 21503142)
- [Pentylenetetrazole co-treated with Vigabatrin] affects the expression of JDP mRNA (PMID 21503142)
- [Gabapentin co-treated with Pentylenetetrazole] affects the expression of JHEH1 mRNA (PMID 21503142)
- [Pentylenetetrazole co-treated with Vigabatrin] affects the expression of JHEH1 mRNA (PMID 21503142)
- [Valproic Acid co-treated with Pentylenetetrazole] affects the expression of JHEH1 mRNA (PMID 21503142)
- [Pentylenetetrazole co-treated with Vigabatrin] affects the expression of JHEH2 mRNA (PMID 21503142)
- [Valproic Acid co-treated with Pentylenetetrazole] affects the expression of JHEH2 mRNA (PMID 21503142)
- [Pentylenetetrazole co-treated with Vigabatrin] affects the expression of JHI-21 mRNA (PMID 21503142)
- [Pentylenetetrazole co-treated with Vigabatrin] affects the expression of JIM mRNA (PMID 21503142)
- [Pentylenetetrazole co-treated with Vigabatrin] affects the expression of JON66CII mRNA (PMID 21503142)
- [Pentylenetetrazole co-treated with Vigabatrin] affects the expression of JTBR mRNA (PMID 21503142)
- [Pentylenetetrazole co-treated with Vigabatrin] affects the expression of KARYBETA3 mRNA (PMID 21503142)
- [Pentylenetetrazole co-treated with Vigabatrin] affects the expression of KEK4 mRNA (PMID 21503142)
- [Pentylenetetrazole co-treated with Vigabatrin] affects the expression of KLHL10 mRNA (PMID 21503142)
- [Pentylenetetrazole co-treated with Vigabatrin] affects the expression of KLP59C mRNA (PMID 21503142)
- [Pentylenetetrazole co-treated with Vigabatrin] affects the expression of KNI mRNA (PMID 21503142)
- [Gabapentin co-treated with Pentylenetetrazole] affects the expression of KRA mRNA (PMID 21503142)
- [Pentylenetetrazole co-treated with Vigabatrin] affects the expression of KRA mRNA (PMID 21503142)
- [Gabapentin co-treated with Pentylenetetrazole] affects the expression of LAMP1 mRNA (PMID 21503142)
- [Pentylenetetrazole co-treated with Vigabatrin] affects the expression of LAMP1 mRNA (PMID 21503142)
- [Pentylenetetrazole co-treated with Vigabatrin] affects the expression of LANB1 mRNA (PMID 21503142)
- [Pentylenetetrazole co-treated with Vigabatrin] affects the expression of LCP1 mRNA (PMID 21503142)
- [Pentylenetetrazole co-treated with Vigabatrin] affects the expression of LCS mRNA (PMID 21503142)
- [Pentylenetetrazole co-treated with Vigabatrin] affects the expression of LDH mRNA (PMID 21503142)
- [Pentylenetetrazole co-treated with Vigabatrin] affects the expression of LECTIN-24DB mRNA (PMID 21503142)
- [Gabapentin co-treated with Pentylenetetrazole] affects the expression of LK6 mRNA (PMID 21503142)
- [Pentylenetetrazole co-treated with Vigabatrin] affects the expression of LK6 mRNA (PMID 21503142)
- [Pentylenetetrazole co-treated with Vigabatrin] affects the expression of LKRSDH mRNA (PMID 21503142)
- [Pentylenetetrazole co-treated with Vigabatrin] affects the expression of LMPT mRNA (PMID 21503142)
- [Gabapentin co-treated with Pentylenetetrazole] affects the expression of LNCRNA:CR42862 mRNA (PMID 21503142)
- [Pentylenetetrazole co-treated with Vigabatrin] affects the expression of LQF mRNA (PMID 21503142)
- [Pentylenetetrazole co-treated with Vigabatrin] affects the expression of LRP1 mRNA (PMID 21503142)
- [Pentylenetetrazole co-treated with Vigabatrin] affects the expression of LSP2 mRNA (PMID 21503142)
- [Pentylenetetrazole co-treated with Vigabatrin] affects the expression of MAB-21 mRNA (PMID 21503142)
- [Pentylenetetrazole co-treated with Vigabatrin] affects the expression of MARF mRNA (PMID 21503142)
- [Pentylenetetrazole co-treated with Vigabatrin] affects the expression of MATS mRNA (PMID 21503142)
- [Pentylenetetrazole co-treated with Vigabatrin] affects the expression of MBF1 mRNA (PMID 21503142)
- [Gabapentin co-treated with Pentylenetetrazole] affects the expression of MDH1 mRNA (PMID 21503142)
- [Gabapentin co-treated with Pentylenetetrazole] affects the expression of MDH2 mRNA (PMID 21503142)
- [Pentylenetetrazole co-treated with Vigabatrin] affects the expression of MDY mRNA (PMID 21503142)
- [Pentylenetetrazole co-treated with Vigabatrin] affects the expression of ME31B mRNA (PMID 21503142)
- [Pentylenetetrazole co-treated with Vigabatrin] affects the expression of MED30 mRNA (PMID 21503142)
- [Gabapentin co-treated with Pentylenetetrazole] affects the expression of MEN mRNA (PMID 21503142)
- [Pentylenetetrazole co-treated with Vigabatrin] affects the expression of MEN mRNA (PMID 21503142)
- [Pentylenetetrazole co-treated with Vigabatrin] affects the expression of MGSTL mRNA (PMID 21503142)
- [Pentylenetetrazole co-treated with Vigabatrin] affects the expression of MKG-P mRNA (PMID 21503142)
- [Pentylenetetrazole co-treated with Vigabatrin] affects the expression of MMD mRNA (PMID 21503142)
- [Pentylenetetrazole co-treated with Vigabatrin] affects the expression of MMY mRNA (PMID 21503142)
- [Pentylenetetrazole co-treated with Vigabatrin] affects the expression of MOCS2 mRNA (PMID 21503142)
- [Pentylenetetrazole co-treated with Vigabatrin] affects the expression of MOD mRNA (PMID 21503142)
- [Pentylenetetrazole co-treated with Vigabatrin] affects the expression of MOD(MDG4) mRNA (PMID 21503142)
- [Pentylenetetrazole co-treated with Vigabatrin] affects the expression of MP1 mRNA (PMID 21503142)
- [Gabapentin co-treated with Pentylenetetrazole] affects the expression of MPCP2 mRNA (PMID 21503142)
- [Gabapentin co-treated with Pentylenetetrazole] affects the expression of MPS1 mRNA (PMID 21503142)
- [Pentylenetetrazole co-treated with Vigabatrin] affects the expression of MRPL2 mRNA (PMID 21503142)
- [Gabapentin co-treated with Pentylenetetrazole] affects the expression of MRPL27 mRNA (PMID 21503142)
- [Pentylenetetrazole co-treated with Vigabatrin] affects the expression of MRPL27 mRNA (PMID 21503142)
- [Pentylenetetrazole co-treated with Vigabatrin] affects the expression of MRPL42 mRNA (PMID 21503142)
- [Pentylenetetrazole co-treated with Vigabatrin] affects the expression of MRPS18B mRNA (PMID 21503142)
- [Pentylenetetrazole co-treated with Vigabatrin] affects the expression of MRPS7 mRNA (PMID 21503142)
- [Pentylenetetrazole co-treated with Vigabatrin] affects the expression of MSBP mRNA (PMID 21503142)
- [Pentylenetetrazole co-treated with Vigabatrin] affects the expression of MSL-3 mRNA (PMID 21503142)
- [Gabapentin co-treated with Pentylenetetrazole] affects the expression of MSR-110 mRNA (PMID 21503142)
- [Pentylenetetrazole co-treated with Vigabatrin] affects the expression of MSR-110 mRNA (PMID 21503142)
- [Valproic Acid co-treated with Pentylenetetrazole] affects the expression of MSR-110 mRNA (PMID 21503142)
- [Gabapentin co-treated with Pentylenetetrazole] affects the expression of NACP60E mRNA (PMID 21503142)
- [Pentylenetetrazole co-treated with Vigabatrin] affects the expression of NAP1 mRNA (PMID 21503142)
- [Pentylenetetrazole co-treated with Vigabatrin] affects the expression of NEC mRNA (PMID 21503142)
- [Pentylenetetrazole co-treated with Vigabatrin] affects the expression of NIMB2 mRNA (PMID 21503142)
- [Gabapentin co-treated with Pentylenetetrazole] affects the expression of NINAA mRNA (PMID 21503142)
- [Valproic Acid co-treated with Pentylenetetrazole] affects the expression of NINAA mRNA (PMID 21503142)
- [Pentylenetetrazole co-treated with Vigabatrin] affects the expression of NINAC mRNA (PMID 21503142)
- [Pentylenetetrazole co-treated with Vigabatrin] affects the expression of NINAE mRNA (PMID 21503142)
- [Pentylenetetrazole co-treated with Vigabatrin] affects the expression of NITFHIT mRNA (PMID 21503142)
- [Gabapentin co-treated with Pentylenetetrazole] affects the expression of NMDA1 mRNA (PMID 21503142)
- [Pentylenetetrazole co-treated with Vigabatrin] affects the expression of NMDA1 mRNA (PMID 21503142)
- [Valproic Acid co-treated with Pentylenetetrazole] affects the expression of NMDA1 mRNA (PMID 21503142)
- [Gabapentin co-treated with Pentylenetetrazole] affects the expression of NOT1 mRNA (PMID 21503142)
- [Pentylenetetrazole co-treated with Vigabatrin] affects the expression of NOT1 mRNA (PMID 21503142)
- [Pentylenetetrazole co-treated with Vigabatrin] affects the expression of NPC2A mRNA (PMID 21503142)
- [Pentylenetetrazole co-treated with Vigabatrin] affects the expression of NPC2B mRNA (PMID 21503142)
- [Pentylenetetrazole co-treated with Vigabatrin] affects the expression of NPC2H mRNA (PMID 21503142)
- [Pentylenetetrazole co-treated with Vigabatrin] affects the expression of NRV2 mRNA (PMID 21503142)
- [Pentylenetetrazole co-treated with Vigabatrin] affects the expression of NUP214 mRNA (PMID 21503142)
- [Pentylenetetrazole co-treated with Vigabatrin] affects the expression of NURF-38 mRNA (PMID 21503142)
- [Pentylenetetrazole co-treated with Vigabatrin] affects the expression of OBP44A mRNA (PMID 21503142)
- [Pentylenetetrazole co-treated with Vigabatrin] affects the expression of OBP56D mRNA (PMID 21503142)
- [Pentylenetetrazole co-treated with Vigabatrin] affects the expression of OBP57A mRNA (PMID 21503142)
- [Pentylenetetrazole co-treated with Vigabatrin] affects the expression of OBP57C mRNA (PMID 21503142)
- [Pentylenetetrazole co-treated with Vigabatrin] affects the expression of OBP8A mRNA (PMID 21503142)
- [Pentylenetetrazole co-treated with Vigabatrin] affects the expression of OBP99C mRNA (PMID 21503142)
- [Pentylenetetrazole co-treated with Vigabatrin] affects the expression of OBP99D mRNA (PMID 21503142)
- [Pentylenetetrazole co-treated with Vigabatrin] affects the expression of OCN mRNA (PMID 21503142)
- [Pentylenetetrazole co-treated with Vigabatrin] affects the expression of ODA mRNA (PMID 21503142)
- [Pentylenetetrazole co-treated with Vigabatrin] affects the expression of OSEG5 mRNA (PMID 21503142)
- [Pentylenetetrazole co-treated with Vigabatrin] affects the expression of OST48 mRNA (PMID 21503142)
- [Pentylenetetrazole co-treated with Vigabatrin] affects the expression of PAICS mRNA (PMID 21503142)
- [Gabapentin co-treated with Pentylenetetrazole] affects the expression of PAPST2 mRNA (PMID 21503142)
- [Pentylenetetrazole co-treated with Vigabatrin] affects the expression of PARP1 mRNA (PMID 21503142)
- [Gabapentin co-treated with Pentylenetetrazole] affects the expression of PATJ mRNA (PMID 21503142)
- [Pentylenetetrazole co-treated with Vigabatrin] affects the expression of PATJ mRNA (PMID 21503142)
- [Gabapentin co-treated with Pentylenetetrazole] affects the expression of PCS mRNA (PMID 21503142)
- [Pentylenetetrazole co-treated with Vigabatrin] affects the expression of PDE9 mRNA (PMID 21503142)
- [Pentylenetetrazole co-treated with Vigabatrin] affects the expression of PDK mRNA (PMID 21503142)
- [Pentylenetetrazole co-treated with Vigabatrin] affects the expression of PDK1 mRNA (PMID 21503142)
- [Pentylenetetrazole co-treated with Vigabatrin] affects the expression of PDP mRNA (PMID 21503142)
- [Pentylenetetrazole co-treated with Vigabatrin] affects the expression of PEB mRNA (PMID 21503142)
- [Pentylenetetrazole co-treated with Vigabatrin] affects the expression of PENG mRNA (PMID 21503142)
- [Pentylenetetrazole co-treated with Vigabatrin] affects the expression of PEPCK1 mRNA (PMID 21503142)
- [Pentylenetetrazole co-treated with Vigabatrin] affects the expression of PGAM5 mRNA (PMID 21503142)
- [Pentylenetetrazole co-treated with Vigabatrin] affects the expression of PGANT1 mRNA (PMID 21503142)
- [Gabapentin co-treated with Pentylenetetrazole] affects the expression of PGI mRNA (PMID 21503142)
- [Pentylenetetrazole co-treated with Vigabatrin] affects the expression of PGLYM78 mRNA (PMID 21503142)
- [Valproic Acid co-treated with Pentylenetetrazole] affects the expression of PGRP-SC1B mRNA (PMID 21503142)
- [Pentylenetetrazole co-treated with Vigabatrin] affects the expression of PH4ALPHANE1 mRNA (PMID 21503142)
- [Pentylenetetrazole co-treated with Vigabatrin] affects the expression of PINS mRNA (PMID 21503142)
- [Pentylenetetrazole co-treated with Vigabatrin] affects the expression of PINTA mRNA (PMID 21503142)
- [Pentylenetetrazole co-treated with Vigabatrin] affects the expression of PIRK mRNA (PMID 21503142)
- [Pentylenetetrazole co-treated with Vigabatrin] affects the expression of PITSLRE mRNA (PMID 21503142)
- [Pentylenetetrazole co-treated with Vigabatrin] affects the expression of PIX mRNA (PMID 21503142)
- [Valproic Acid co-treated with Pentylenetetrazole] affects the expression of PIX mRNA (PMID 21503142)
- [Pentylenetetrazole co-treated with Vigabatrin] affects the expression of PPL mRNA (PMID 21503142)
- [Pentylenetetrazole co-treated with Vigabatrin] affects the expression of PPN mRNA (PMID 21503142)
